A human gene variant entry

[Variations]
mutations; OmimVar: 609007

[Networks]
Parkinson disease (nt06463)
Pathways of neurodegeneration (nt06466)

[Diseases]
Parkinson disease (H00057)

The variant described above: LRRK2 mutation
KEGG variant 120892v1, Homo sapiens
Type: 
Gene: LRRK2  leucine rich repeat kinase 2

[References]
Mata IF et al. Lrrk2 R1441G-related Parkinson's disease: evidence of a common founding event in the seventh century in Northern Spain. Neurogenetics 10:347-53 (2009) PMID:19308469
Zimprich A et al. Mutations in LRRK2 cause autosomal-dominant parkinsonism with pleomorphic pathology. Neuron 44:601-7 (2004) PMID:15541309
